PSMC5 (proteasome (prosome, macropain) 26S subunit, ATPase, 5)
Signalling relations curated in SPIKE. Organism: Homo sapiens.

- Member of: 26S proteosome (complex)
- Interacts with: BCAS2 (IP) [PMID 16713569]; OTX2 (IP) [PMID 16713569]; NFKB2 (Y2H) [PMID 14743216, 17145710]; XRCC3 (IP) [PMID 16713569]; ACTR6 (IP) [PMID 16713569]; C16orf82 (Y2H) [PMID 16189514]; BECN1 (IP) [PMID 16713569]; KRT15 (IP) [PMID 16189514, 16713569]; PAAF1 (Y2H) [PMID 17145710, 17353931]; PSMD13 (IP) [PMID 17353931]; PSMD10 (Y2H) [PMID 17145710, 17353931]; PSMD4 (IP) [PMID 16990800]; PSMC6 (IP) [PMID 16713569, 16763564]; NR4A2 (IP) [PMID 16713569]; PSMC4 (IP) [PMID 16189514, 16713569, 17353931]; NLRP1 (IP) [PMID 17418785]; RORA (IP) [PMID 16189514, 16713569]; TFIP11 (IP) [PMID 16713569]; ESRRB (IP) [PMID 16713569]; SP1 (IP) [PMID 16713569]; CDK5RAP2 (IP) [PMID 16713569]; PSMC2 (IP) [PMID 16763564]; PSMD6 (Y2H) [PMID 17145710, 17353931]; IL1A (IP) [PMID 18329368]; PSMC3 (IP) [PMID 16713569]
- Interacts with: SPPL3 (Y2H) [PMID 12674497]; UBXN2B (Y2H) [PMID 12674497]; HAO1 (IP) [PMID 17174956]; SYNCRIP (Y2H) [PMID 12674497]; FGF2 (IP) [PMID 18329368]; CPSF3 (IP) [PMID 16713569]; EIF4G1 [PMID 16556936]; YBX1 (Y2H) [PMID 12674497]; NLRC4 (IP) [PMID 17418785]; TNNT1 (IP) [PMID 16189514, 16713569]; ERCC3 (IP) [PMID 9173976, 16713569]; TRAF6 (Y2H) [PMID 14743216, 17145710]; PRIM1 [PMID 14743216]; THRB (IP) [PMID 16713569]